IGFBP1 (insulin-like growth factor binding protein 1)
Signalling relations curated in SPIKE. Organism: Homo sapiens.

Upstream: FOXO1 activates (+) IGFBP1 by transcription regulation [Maiese 2009, PMID 18985696] [van der Vos 2008, PMID 18391971]
Upstream: HIF-1 activates (+) IGFBP1 by transcription regulation [Hirota 2002, PMID 14517667]
Upstream: FOXO1 regulates (effect not stated) IGFBP1 by transcription regulation [Rena 1999, PMID 10358075] [Hall 2000, PMID 10913147] [Guo 1999, PMID 10358076] [Kim 2003, PMID 12493691]
Interacts with: PPP4C (Y2H) [PMID 9647778]; PHLDA3 (IP) [PMID 17353931]